Receptor: NPTN
Organism: Homo sapiens
Protein name: Neuroplastin

Ligands in cell-cell communication lists:
PIP (Prolactin-inducible protein): listed by CellTalkDB, LIANA consensus, LRdb, NicheNet v2, OmniPath ligrecextra, Ramilowski 2015, iTALK; putative; PMID 32196115
IL2RB (Interleukin-2 receptor subunit beta): listed by Cellinker (via LIANA)
LGALS3 (Galectin-3): listed by NicheNet v1; predicted
NCAM1 (Neural cell adhesion molecule 1): listed by NicheNet v2
S100A8 (Protein S100-A8): listed by ConnectomeDB2025; PMID 27388991